N-hexacosanoylsphinganine + a 1,2-diacyl-sn-glycero-3-phospho-(1D-myo-inositol) = N-(hexacosanoyl)-sphinganine-1-(1D-myo-inositol) + a 1,2-diacyl-sn-glycerol
Rhea reaction RHEA:33719

Participants:
- N-hexacosanoylsphinganine: CHEBI:52962; formula C44H89NO3, charge 0; SMILES CCCCCCCCCCCCCCCCCCCCCCCCCC(=O)N[C@@H](CO)[C@H](O)CCCCCCCCCCCCCCC
- a 1,2-diacyl-sn-glycero-3-phospho-(1D-myo-inositol) [1-phosphatidyl-1D-myo-inositol(1−)]: CHEBI:57880; formula C11H16O13PR2, charge -1; SMILES *C(=O)OC[C@H](COP(=O)([O-])O[C@@H]1[C@H](O)[C@H](O)[C@@H](O)[C@H](O)[C@H]1O)OC(*)=O
- N-(hexacosanoyl)-sphinganine-1-(1D-myo-inositol) [Ins-1-P-Cer(d18:0/26:0)(1−)]: CHEBI:65089; formula C50H99NO11P, charge -1; SMILES CCCCCCCCCCCCCCCCCCCCCCCCCC(=O)N[C@@H](COP(=O)([O-])O[C@@H]1[C@H](O)[C@H](O)[C@@H](O)[C@H](O)[C@H]1O)[C@H](O)CCCCCCCCCCCCCCC
- a 1,2-diacyl-sn-glycerol [1,2-diacyl-sn-glycerol]: CHEBI:17815; formula C5H6O5R2, charge 0; SMILES [1*]C(=O)OC[C@H](CO)OC([2*])=O
Reaction SMILES (left to right): CCCCCCCCCCCCCCCCCCCCCCCCCC(=O)N[C@@H](CO)[C@H](O)CCCCCCCCCCCCCCC.*C(=O)OC[C@H](COP(=O)([O-])O[C@@H]1[C@H](O)[C@H](O)[C@@H](O)[C@H](O)[C@H]1O)OC(*)=O>>CCCCCCCCCCCCCCCCCCCCCCCCCC(=O)N[C@@H](COP(=O)([O-])O[C@@H]1[C@H](O)[C@H](O)[C@@H](O)[C@H](O)[C@H]1O)[C@H](O)CCCCCCCCCCCCCCC.[1*]C(=O)OC[C@H](CO)OC([2*])=O
Status: approved, chemically balanced.
Specific form of: an N-acylsphinganine + a 1,2-diacyl-sn-glycero-3-phospho-(1D-myo-inositol) = an N-acylsphinganine-(1D-myo-inositol) + a 1,2-diacyl-sn-glycerol (RHEA:33475)
